MNXR151932: S-adenosyl-L-methionine:3-polyprenylcatechol 1-O-methyltransferase

Reaction: S-adenosyl-L-homocysteine (MNXM1102167) + 2-Polyprenyl-6-methoxyphenol (MNXM736938) = S-adenosyl-L-methionine (MNXM1363767) + 3-Polyprenylcatechol (MNXM739370)
Not balanced or not checked.
EC numbers: 2.1.1.-; 2.1.1.222 (2-polyprenyl-6-hydroxyphenol methylase)

The same reaction in each source database:
- ModelSEED rxn14029 (S-adenosyl-L-methionine:3-polyprenylcatechol 1-O-methyltransferase; R08769; S-adenosyl-L-methionine:2-polyprenyl-6-hydroxyphenol 6-O-methyltransferase; S-adenosyl-L-methionine:2-polyprenyl-6-hydroxyphenol6-O-methyltransferase; S-adenosyl-L-methionine:3-polyprenylcatechol 1-O-methyltransferase;): S-Adenosyl-L-methionine + 3-Polyprenylcatechol = S-Adenosyl-homocysteine + H+ + 2-Polyprenyl-6-methoxyphenol
- ModelSEED rxn33220 (S-adenosyl-L-methionine:3-polyprenylcatechol 1-O-methyltransferase;; S-adenosyl-L-methionine:2-polyprenyl-6-hydroxyphenol 6-O-methyltransferase; S-adenosyl-L-methionine:2-polyprenyl-6-hydroxyphenol6-O-methyltransferase; S-adenosyl-L-methionine:3-polyprenylcatechol 1-O-methyltransferase; rxn1023_m): S-Adenosyl-L-methionine + 3-Polyprenylcatechol = S-Adenosyl-homocysteine + H+ + 2-Polyprenyl-6-methoxyphenol
